SPINK5: pathway-derived functional interactions
Reactome functional interaction network. Organism: Homo sapiens.

- SPINK5 is functionally linked, without direction, to [same complex, shared input] KLK5.